BRADYKININ signalling
Organism: Homo sapiens
Source: CellChatDB v2

Ligand -> receptor pairs (+ joins subunits):
KNG1 -> BDKRB1 (secreted signaling; KEGG: hsa04080)
KNG1 -> BDKRB2 (secreted signaling; KEGG: hsa04080)

Ligand-side genes: KNG1 (Kininogen-1)
Receptor genes: BDKRB1 (B1 bradykinin receptor); BDKRB2 (B2 bradykinin receptor)